Relations of Homo sapiens CAVIN2 in Comparative Toxicogenomics Database, through Pathway Commons
Pathway Commons computed the links between genes from records about chemicals. Many just mean that two genes share a chemical or a treatment in the cited papers.

CAVIN2 has its expression controlled by INS [PMID 28628672]; NOG [PMID 27188386]; TGFB1 [PMID 30165855].
CAVIN2 is affected by (-)-epigallocatechin 3-gallate [PMID 22079256]; 17beta-estradiol [PMID 30165855]; 2,2',4,4'-Tetrabromodiphenyl ether [PMID 31675489]; 2,2',5,5'-tetrachlorobiphenyl [PMID 36804509]; 2,3,7,8-tetrachlorodibenzodioxine [PMID 20106945, 21632981, 26238291, 34747641]; 2,4-dibromophenyl 2,4,6-tribromophenyl ether [PMID 31675489]; 3,3',5,5'-tetrabromobisphenol A [PMID 31675489]; 3-isobutyl-1-methyl-7H-xanthine [PMID 28628672]; 4,4'-sulfonyldiphenol [PMID 27685785, 34186270]; AM-251 [PMID 16500647]; Arsenic Trioxide [PMID 26705709]; Bisphenol B [PMID 34186270]; N(alpha)-methyl-L-tryptophan [PMID 31054353]; N-nitrosodiethylamine [PMID 21527772, 24535843]; S-(1,2-dichlorovinyl)-L-cysteine [PMID 35811015]; aflatoxin B1 [PMID 20106945, 21641981, 22100608, 27153756]; arsenite(3-) [PMID 23974009]; azathioprine [PMID 22623647]; benzo[a]pyrene [PMID 20106945, 21632981, 21871943, 22316170, 26238291, 27901495 and 2 more]; benzo[a]pyrene diol epoxide I [PMID 20382639, 26238291]; bis(2-chloroethyl) sulfide [PMID 25102026]; bisphenol A [PMID 20170705, 27685785, 28628672, 31601247, 31675489, 34186270 and 2 more]; bisphenol F [PMID 34186270]; caffeine [PMID 35688186]; cisplatin [PMID 27392435].
CAVIN2 is affected by copper(II) sulfate [PMID 19549813]; crocidolite asbestos [PMID 25757056]; cyclosporin A [PMID 19770486, 20106945, 25562108]; decabromodiphenyl ether [PMID 31675489]; dexamethasone [PMID 28628672]; dorsomorphin [PMID 27188386]; doxorubicin [PMID 29803840]; glycidyl methacrylate [PMID 36641056]; hydrogen peroxide [PMID 23410634, 32949572]; hydroquinone [PMID 31256213]; indometacin [PMID 28628672]; ivermectin [PMID 32959892]; leflunomide [PMID 28988120]; lipopolysaccharide [PMID 35811015]; menadione [PMID 23410634]; nickel atom [PMID 23195993, 25583101]; paracetamol [PMID 29067470, 33387578]; perfluorooctanoic acid [PMID 26879310]; phenylmercury acetate [PMID 27188386]; potassium chromate [PMID 22079256]; quercetin [PMID 21632981]; sodium arsenite [PMID 25879800, 29301061, 34032870]; sunitinib [PMID 31533062]; temozolomide [PMID 31758290]; tert-butyl hydroperoxide [PMID 23410634].
CAVIN2 is affected by titanium dioxide [PMID 23557971, 27760801, 34973136]; triadimefon [PMID 26705709]; trichostatin A [PMID 24935251]; tris(2-butoxyethyl) phosphate [PMID 29024780]; urethane [PMID 28818685]; valproic acid [PMID 29154799]; zoledronic acid [PMID 24714768].